ZBED3: innate immunity interactions
Curated in InnateDB. Organism: Homo sapiens.

ZBED3 interacts with ELAVL1 (physical association; ZBED3 rna). anti bait coimmunoprecipitation, epithelial cell, cervical cell line, PMID 19322201
ZBED3 interacts with HNF1A (physical association; ZBED3 dna). chromatin immunoprecipitation assays, hepatocyte, liver, PMID 14988562
ZBED3 interacts with HNF4A (physical association; ZBED3 dna). chromatin immunoprecipitation assays, hepatocyte, liver, PMID 14988562